EC 1.1.1.18, inositol 2-dehydrogenase (SABIO-RK enzyme)
Other names: myo-inositol:NAD+ 2-oxidoreductase; myo-inositol 2-dehydrogenase; myo-inositol:NAD+ oxidoreductase; inositol dehydrogenase; myo-inositol dehydrogenase
Class: Oxidoreductases > Acting on the CH-OH group of donors > With NAD(+) or NADP(+) as acceptor

Reactions measured:
- NAD+ + myo-Inositol <-> NADH + H+ + 2,4,6/3,5-Pentahydroxycyclohexanone
- NAD+ + o-Methylbenzyl-myo-inositol <-> Unknown + NADH + H+
- NAD+ + m-Methylbenzyl-myo-inositol <-> Unknown + NADH + H+
- NAD+ + p-Methylbenzyl-myo-inositol <-> Unknown + NADH + H+
- NAD+ + trans-Cinnamyl-myo-inositol <-> Unknown + NADH + H+
- NAD+ + (2-Naphthyl)methyl-myo-inositol <-> Unknown + NADH + H+
- NAD+ + D-Glucose <-> NADH + H+ + D-Gluconate
- NAD+ + D-Xylose <-> NADH + H+ + D-Xylonolactone
- NAD+ + alpha-D-Glucose <-> NADH + H+ + D-Gluconate